LIMK2 (LIM domain kinase 2)
Signalling relations curated in SPIKE. Organism: Homo sapiens.

Upstream: ROCK1 activates (+) LIMK2 by phosphorylation [Ohashi 2000, PMID 10652353]
Upstream: CDC42BPA activates (+) LIMK2 by phosphorylation [Sumi 2001, PMID 11340065]
Downstream: LIMK2 activates (+) CFL1 by phosphorylation [Friede 1994, PMID 8079118]
Interacts with: PARD3 (IP) [PMID 17053785]; HIPK3 (Y2H) [PMID 15231748]